Thiocyanate (cpd01211) in ModelSEED biochemistry

formula CNS, charge -1, mass 58.0; SMILES N#C[S-]; InChIKey ZMZDMBWJUHKJPS-UHFFFAOYSA-M

Synonyms: Thiocyanic acid; hydrogen thiocyanate; rhodanide; thiocyanic acid

KEGG C01755; MetaCyc HSCN; BiGG tcynt

Formed in:
- HCN + H2S2O3 => H+ + Sulfite + Thiocyanate (rxn01416, EC 2.8.1.1)
- HCN + Mercaptopyruvate <=> Pyruvate + H+ + Thiocyanate (rxn02230, EC 2.8.1.2)
- 2 HCN + Homocystine <=> H+ + Homocysteine + Thiocyanate + 2-Amino-4-cyanobutanoic acid (rxn02648, EC 4.2.1.-)
- HCN + Thioglycol <=> H+ + Ethanol + Thiocyanate (rxn03524, EC 2.8.1.2)
- NH3 + Carbonyl sulfide => H2O + 2 H+ + Thiocyanate (rxn04031, EC 3.5.5.8)
- Thiocyanate [inside] <=> Thiocyanate [outside] (rxn09287)
- HCN + Sulfurated-Sulfur-Acceptors <=> 2 H+ + Thiocyanate + Unsulfurated-Sulfur-Acceptors (rxn26377, EC 2.8.1.-)
Consumed in:
- H2O + Thiocyanate <=> H+ + H2S + Cyanate (rxn20733)
- S-Adenosyl-L-methionine + Thiocyanate => S-Adenosyl-homocysteine + methyl thiocyanate (rxn22514, EC 2.1.1.-)
- Thiocyanate + ascorbigen => L-Ascorbate + indol-3-ylmethylisothiocyanate (rxn22530)
- H+ + Thiocyanate + indole-3-carbinol => H2O + indol-3-ylmethylisothiocyanate (rxn27076)
- H+ + Thiocyanate + 4-Hydroxy-benzylalcohol => H2O + 4-hydroxybenzyl isothiocyanate (rxn41312)
- Thiocyanate <=> isothiocyanate (rxn42499)
- H2O + Thiocyanate + 2 Cytochromes-C-Oxidized <=> 2 H+ + S + Cyanate + 2 Cytochromes-C-Reduced (rxn60241)